MNXR172689: L-iditol 2-dehydrogenase

Reaction: NADH + D-gluco-2-Heptulose = (meso) D-glycero-D-gulo-Heptitol + NAD(+)
Not balanced or not checked.
Compounds:
- NADH (MNXM10; chebi:57945), C21H27N7O14P2, charge -2, SMILES NC(=O)C1=CN([C@@H]2O[C@H](COP(=O)([O-])OP(=O)([O-])OC[C@H]3O[C@@H](N4C=NC5=C4N=CN=C5N)[C@H](O)[C@@H]3O)[C@@H](O)[C@H]2O)C=CC1
- D-gluco-2-Heptulose (MNXM1100092; sabiorkM:30827)
- (meso) D-glycero-D-gulo-Heptitol (MNXM1100093; sabiorkM:30828)
- NAD(+) (MNXM8; chebi:57540), C21H26N7O14P2, charge -1, SMILES NC(=O)C1=CC=C[N+]([C@@H]2O[C@H](COP(=O)([O-])OP(=O)([O-])OC[C@H]3O[C@@H](N4C=NC5=C4N=CN=C5N)[C@H](O)[C@@H]3O)[C@@H](O)[C@H]2O)=C1
EC numbers: 1.1.1.14 (L-iditol 2-dehydrogenase)

The same reaction in each source database:
- SABIO-RK 14882: NAD+ + (meso) D-glycero-D-gulo-Heptitol = NADH + H+ + D-gluco-2-Heptulose
